Crip1 (MGI:MGI:88501)
Organism: Mus musculus
Type: Gene Ontology causal activity model

Annotated activities:
- Crip1 has zinc ion binding [PMID 7999070]